Organism: Homo sapiens
Source: UniProt family, subfamily

Members (6):
1. CCNA1, CCNA2, CCNB1, CCNB2, CCNB3, CCNF

Category: Cyclin AB